Relations of Homo sapiens NOP56P2 in Comparative Toxicogenomics Database, through Pathway Commons
Gene-to-gene relations here were derived automatically, often by joining two papers through a shared chemical. They need not mean that one gene acts on the other.

NOP56P2 has its expression controlled by INS [PMID 28628672].
NOP56P2 is affected by 3-isobutyl-1-methyl-7H-xanthine [PMID 28628672]; 4,4'-sulfonyldiphenol [PMID 28628672]; bisphenol F [PMID 28628672]; dexamethasone [PMID 28628672]; indometacin [PMID 28628672].